HexR - Alteromonadales
Alteromonadales, RegPrecise 3

Biological process: Central carbohydrate metabolism
Effector: 2-keto-3-deoxy-6-phosphogluconate
Regulator family: RpiR
Regulator type: Transcription factor
Regulation mode: repressor (activator)
Genomes: Colwellia psychrerythraea 34H (8 genes); Idiomarina baltica OS145 (7 genes); Glaciecola sp. HTCC2999 (11 genes); Alteromonas macleodii 'Deep ecotype' (18 genes); Pseudoalteromonas atlantica T6c (15 genes)
Most common sites: ATGTAGTAAAATTACAA, TTGTAGTAAACTTACAA, ATGAAATAAAATTTCAT, GTGTAATTTTACTACAT, ATGTAGTTTAGTTACAA, ATGTAATTTAGTTACGA

Regulated gene orthologs, most conserved first:
- hexR (Central carbohydrate metabolism transcription regulator HexR, RpiR family): 5 of 5 genomes (CPS_2280, OS145_00585, GHTCC_010100004730, MADE_01243, Patl_0969)
- gapA (NAD-dependent glyceraldehyde-3-phosphate dehydrogenase (EC 1.2.1.12)): 5 of 5 genomes (CPS_2340, OS145_00590, GHTCC_010100004770, MADE_01250, Patl_1634)
- zwf (Glucose-6-phosphate 1-dehydrogenase (EC 1.1.1.49)): 5 of 5 genomes (CPS_2281, OS145_00580, GHTCC_010100004735, MADE_01244, Patl_0970)
- pgl (6-phosphogluconolactonase (EC 3.1.1.31), eukaryotic type): 5 of 5 genomes (CPS_2282, OS145_00575, GHTCC_010100004740, MADE_01245, Patl_0971)
- edd (Phosphogluconate dehydratase (EC 4.2.1.12)): 5 of 5 genomes (CPS_2283, OS145_00570, GHTCC_010100004745, MADE_01246, Patl_0972)
- eda (2-dehydro-3-deoxyphosphogluconate aldolase (EC 4.1.2.14)): 5 of 5 genomes (CPS_2284, OS145_00560, GHTCC_010100004755, MADE_01248, Patl_0974)
- pykA (Pyruvate kinase (EC 2.7.1.40)): 4 of 5 genomes (CPS_2279, GHTCC_010100004725, MADE_01242, Patl_0968)
- glk (Glucokinase (EC 2.7.1.2)): 4 of 5 genomes (OS145_00565, GHTCC_010100004750, MADE_01247, Patl_0973)
- ppsA (Phosphoenolpyruvate synthase (EC 2.7.9.2)): 3 of 5 genomes (GHTCC_010100007992, MADE_02382, Patl_1744)
- aldE (Predicted aldose 1-epimerase): 3 of 5 genomes (GHTCC_010100004765, MADE_01249, Patl_1633)
- cpsA (Capsular polysaccharide synthesis enzyme CpsA, sugar transferase): 2 of 5 genomes (MADE_02480, Patl_1070)
- glgP (Glycogen phosphorylase (EC 2.4.1.1)): 2 of 5 genomes (MADE_02552, Patl_2197)
- fba (Fructose-bisphosphate aldolase class II (EC 4.1.2.13)): 1 of 5 genomes (CPS_3876)
- pckA (Phosphoenolpyruvate carboxykinase [ATP] (EC 4.1.1.49)): 1 of 5 genomes (MADE_03951)
- manC (Mannose-1-phosphate guanylyltransferase (GDP) (EC 2.7.7.22)): 1 of 5 genomes (MADE_02481)
- bkdA1 (Branched-chain alpha-keto acid dehydrogenase, E1 component, alpha subunit (EC 1.2.4.4)): 1 of 5 genomes (MADE_01954)
- bkdA2 (Branched-chain alpha-keto acid dehydrogenase, E1 component, beta subunit (EC 1.2.4.4)): 1 of 5 genomes (MADE_01955)
- bkdB (Dihydrolipoamide acyltransferase component of branched-chain alpha-keto acid dehydrogenase complex (EC 2.3.1.168)): 1 of 5 genomes (MADE_01956)
- ppc (Phosphoenolpyruvate carboxylase (EC 4.1.1.31)): 1 of 5 genomes (MADE_00742)
- tal (Transaldolase (EC 2.2.1.2)): 1 of 5 genomes (Patl_3622)
- pgi (Glucose-6-phosphate isomerase (EC 5.3.1.9)): 1 of 5 genomes (Patl_3623)
- gapB (NADPH-dependent glyceraldehyde-3-phosphate dehydrogenase (EC 1.2.1.13)): 1 of 5 genomes (Patl_1640)
